Type: protein
Organism: Homo sapiens

Curated causal relations that act on it:
1. EGFR (Epidermal growth factor receptor) up-regulates the activity of [this protein] by phosphorylation at Tyr858 (FLEEIPDyKLNHALC).
  Evidence (PMID 25022196; Homo sapiens): Although both the ErbB1 and the ErbB2 isoforms of EGFR can bind to activated [this protein], functionally, only ErbB1 can trigger [this protein] signaling. There is a high degree of specificity of the targets of the two PTKs, EGFR and Src
2. SRC (Proto-oncogene tyrosine-protein kinase Src) up-regulates the activity of [this protein] by phosphorylation at Tyr759 (EQFEYAAyIIHAYKD).
  Evidence (PMID 27514533; Homo sapiens): Markedly, Src mediated late [this protein] Pi-Tyr759 leads to the nuclear accumulation of IRF3 and IRF7 and the increase of IFN-beta production. Src can directly phosphorylate [this protein] Tyr759 in vitro and in vivo .
3. STAT1 (Signal transducer and activator of transcription 1-alpha/beta) increases the expression of [this protein] by transcriptional regulation (indirect).
  Evidence (PMID 16628196; Homo sapiens): The activation of STAT1 by IFNs not only induces chemokine production, but also results in the expression of IRF-7 and [this protein], thus amplifying the dsRNA-provoked reaction in a positive-feedback manner during viral infection.
4. E2F1 (Transcription factor E2F1) represses the expression of [this protein] by transcriptional regulation (indirect).
  Evidence (PMID 22310660; Mus musculus): Together, these data indicated that E2F1 suppresses [this protein] transcription, but during immune stimulation, Rb is upregulated to block the inhibitory effect of E2F1 on [this protein], highlighting a role of Rb-E2F1 axis in the innate immune response in epithelial cells.

Regulated entity: TLR3
Identifier: O15455
Protein name: Toll-like receptor 3